Glycosaminoglycan biosynthesis - keratan sulfate
KEGG reference pathway map00533
Class: Metabolism > Glycan biosynthesis and metabolism

Keratan sulfate (KS) is a glycosaminoglycan with the basic disaccharide unit of N-acetyllactosamine, Gal(b1-4)GlcNAc(b1-3), with sulfate esters at C-6 of GlcNAc and Gal residues. There are two types of KS distinguished by the protein linkage: type I for N-linked via the N-glycan core structure and type II for O-linked via the O-glycan core 2 structure.

Orthologs on the map:
* glycoprotein 6-alpha-L-fucosyltransferase (FUT8, K00717) [EC 2.4.1.68]: human FUT8
* N-acetyllactosaminide beta-1,3-N-acetylglucosaminyltransferase (B3GNT2, K00741) [EC 2.4.1.149]: human B3GNT2, B4GAT1
* beta-galactoside alpha-2,3-sialyltransferase (sialyltransferase 4A) (ST3GAL1, K00780) [EC 2.4.3.2, 2.4.3.4]: human ST3GAL1
* N-acetyllactosaminide alpha-2,3-sialyltransferase (sialyltransferase 6) (ST3GAL3, K00781) [EC 2.4.3.6]: human ST3GAL3
* keratan sulfate 6-sulfotransferase 1 (CHST1, K01022) [EC 2.8.2.21]: human CHST1
* beta-galactoside alpha-2,3-sialyltransferase (sialyltransferase 4B) (ST3GAL2, K03368) [EC 2.4.3.2, 2.4.3.4]: human ST3GAL2
* carbohydrate 6-sulfotransferase 2 (CHST2, K04745) [EC 2.8.2.-]: human CHST2
* carbohydrate 6-sulfotransferase 4 (CHST4, K04746) [EC 2.8.2.-]: human CHST4
* beta-1,4-galactosyltransferase 1 (B4GALT1, K07966) [EC 2.4.1.22, 2.4.1.90, 2.4.1.38, 2.4.1.-]: human B4GALT1
* beta-1,4-galactosyltransferase 2 (B4GALT2, K07967) [EC 2.4.1.22, 2.4.1.90, 2.4.1.38, 2.4.1.-]: human B4GALT2
* beta-1,4-galactosyltransferase 3 (B4GALT3, K07968) [EC 2.4.1.90, 2.4.1.38, 2.4.1.-]: human B4GALT3
* beta-1,4-galactosyltransferase 4 (B4GALT4, K07969) [EC 2.4.1.90, 2.4.1.275, 2.4.1.-]: human B4GALT4
* beta-1,3-N-acetylglucosaminyltransferase 7 (B3GNT7, K09664) [EC 2.4.1.-]: human B3GNT7
* carbohydrate 6-sulfotransferase 6 (CHST6, K09671) [EC 2.8.2.-]: human CHST6

Related pathways:
* N-Glycan biosynthesis (map00510)
* Mucin type O-glycan biosynthesis (map00512)

Cross-references:
* GO: 0018146

References:
* Funderburgh JL. Keratan sulfate: structure, biosynthesis, and function. Glycobiology 10:951-958 (2000) doi:10.1093/glycob/10.10.951
* Seko A and Yamashita K. beta1,3-N-Acetylglucosaminyltransferase-7 (beta3Gn-T7) acts efficiently on keratan sulfate-related glycans. FEBS Lett 556:216-20 (2004) doi:10.1016/S0014-5793(03)01440-6
* Seko A et al. Beta 1,4-galactosyltransferase (beta 4GalT)-IV is specific for GlcNAc 6-O-sulfate. Beta 4GalT-IV acts on keratan sulfate-related glycans and a precursor glycan of 6-sulfosialyl-Lewis X. J Biol Chem 278:9150-8 (2003) doi:10.1074/jbc.M211480200
* PubMed ids linked to this entry: 11030741, 12511560, 14706853
